Carotid Atherosclerosis
Organism: Homo sapiens
Source: DisGeNet, disease

Members (11):
- AGT, APOE, CCL2, CD163, FASLG, GSTP1, HMOX1, MRAS, PLAU, PODXL, TP53